Pathway figure: PRP and suppression of the mitochondrial pathway of apoptosis
Paper: Premature ovarian insufficiency restoration after chemotherapy: current achievements and future prospects on its treatment or management. Hamideh Aboutalebi, et al. J Ovarian Res. 2025;18(NA). PMC12312501, F4
Automatic matches of the figure's words to Homo sapiens gene names (unchecked): C4BPA, PRNP, PRDX2, ABCB6, CARD14, BCL2L11, MCL1, MTOR, BAX, RPS6KB1, RPS6KB2

Caption: PRP and suppression of the mitochondrial pathway of apoptosis. Through the PI3 K-mTOR pathway, PRP activates P70 s6 K enzymes, then BIM and MCL-1, which ultimately inhibits BAX and prevents the release of cytochrome C and, as a result, cell apoptosis
